Regulator: Scribble_complex_DLG5-LLGL1_variant
Type: complex
Organism: Homo sapiens
Identifier: SIGNOR-C508
Members: SCRIB, LLGL1, DLG5

Targets:
1. Scribble_complex_DLG5-LLGL1_variant (complex) up-regulates Cell_polarity (phenotype) (indirect). PMID 23397623